USE1: innate immunity interactions
Curated in InnateDB. Organism: Homo sapiens.

APP physically associates with USE1 (physical association). protein array, PMID 21832049